MNXR171828: reaction in the MetaNetX namespace

Reaction: 2 Fe(II)-[cytochrome c] + ouabagenin = 2 Fe(III)-[cytochrome c] + dihydroouabagenin
Not balanced or not checked.
Compounds:
- Fe(II)-[cytochrome c] (MNXM1090057; rheaG:10350)
- ouabagenin (MNXM1363587; chebi:145799), C23H33O8, charge -1, SMILES C[C@]12C[C@@H](O)[C@H]3[C@@H](CC[C@]4(O)C[C@@H](O)C[C@@H](O)[C@]34CO)[C@@]1(O)CC[C@@H]2C1=CC(=O)O[CH-]1
- Fe(III)-[cytochrome c] (MNXM1090881; rheaG:14399)
- dihydroouabagenin (MNXM748116; chebi:145789), C23H36O8, charge 0, SMILES C[C@]12C[C@@H](O)[C@H]3[C@@H](CC[C@]4(O)C[C@@H](O)C[C@@H](O)[C@]34CO)[C@@]1(O)CC[C@@H]2C1COC(=O)C1

The same reaction in each source database:
- Rhea 62544: ouabagenin + 2 Fe(II)-[cytochrome c] + 3 H(+) = dihydroouabagenin + 2 Fe(III)-[cytochrome c]
